Curated chemical-gene interactions, Comparative Toxicogenomics Database
Organism: Bos taurus

The compound results in decreased activity of protein:
- ACHE (PMID 12641435)

Compound: phosphoryl chloride (MeSH C013196)
